11-hydroxyandrostenedione
Oncorhynchus mykiss, Comparative Toxicogenomics Database, MeSH C003582

11-hydroxyandrostenedione results in decreased expression of mRNA:
- CYP11A1, CYP11B1, CYP17A1, HSD3B (PMID 15858796)
